Celecoxib Predicted Metabolism Pathway new (PW175999)

Organism: Homo sapiens
Category: Metabolic

Description:
Metabolites of Celecoxib are predicted with biotransformer.

Proteins:
Cytochrome P450 3A4 (CYP3A4, P08684)

Compounds and other labels in the diagram:
Celecoxib; Liver

References:
PMID 35536252